TRG-TCC5-1 (Homo sapiens): relations recorded in Comparative Toxicogenomics Database

TRG-TCC5-1 is affected by Polystyrenes [PMID 25102311].